Pathway figure: SIN3A and SIN3B differentially regulate breast cancer metastasis
Paper: SIN3A and SIN3B differentially regulate breast cancer metastasis. Monica J. Lewis, et al. Oncotarget. 2016 Nov 29;7(48):78713-78725. PMC5340233, F4
Candidate Homo sapiens genes, from OCR of the figure and alias matching: TRADD, CCND2, SOX21
Candidate Mus musculus genes, from OCR of the figure and alias matching: Tradd, Ccnd2, Ds, Sox21

Caption: Ingenuity pathway analysis (IPA) was utilized to generate functional network maps for the top altered genes following knockdown of SIN3A (A) and SIN3B (B). Red indicates genes that are up-regulated, green indicates genes that are down-regulated, and white indicates genes that are incorporated into the network through relationships with other genes. The intensity of color indicates the degree of up- or down-regulation. Shapes indicate the type of molecule: horizontal ovals are transcription regulators, vertical ovals are transmembrane receptors, diamonds are enzymes, triangles are phosphatases, double circles are part of complexes or groups, dotted squares are growth factors, and circles are listed as other.
